POU2F2: innate immunity interactions
Curated in InnateDB. Organism: Homo sapiens.

- POU2F2 interacts with IL5 (physical association; IL5 dna). unspecified method, PMID 10491186; electrophoretic mobility supershift assay, T cell, acute lymphoblastic leukemia cell, PMID 12354764
- POU2F2 interacts with LYN (physical association). electrophoretic mobility shift assay, PMID 1508184; unspecified method, PMID 1508184